Ortholog: protective antigen
KEGG ortholog K11030
Symbol: pagA

## Pathways
NOD-like receptor signaling pathway (map04621)

## Modules
Bacillus anthracis pathogenicity signature, anthrax toxin (M00859)

## Functional classification
KEGG Orthology (KO) > Brite Hierarchies > Protein families: signaling and cellular processes > Bacterial toxins
Bacterial toxins > Type III toxins: Intracellular toxins > Metalloprotease > Anthrax lethal toxin
Bacterial toxins > Type III toxins: Intracellular toxins > Adenylate cyclase > Anthrax edema toxin

## References
Warfel JM and D'Agnillo F. Anthrax lethal toxin enhances TNF-induced endothelial VCAM-1 expression via an IFN regulatory factor-1-dependent mechanism. J Immunol 180:7516-24 (2008) doi:10.4049/jimmunol.180.11.7516
Welkos SL et al. Sequence and analysis of the DNA encoding protective antigen of Bacillus anthracis. Gene 69:287-300 (1988) PMID:3148491
